MNXR97646: DCDP transport via ADP antiport

Reaction: ADP [side 1] + dCDP [side 2] = ADP [side 2] + dCDP [side 1]
Mass and charge balanced. Transport between compartments.
Compounds:
- ADP (MNXM40333; chebi:456216), C10H12N5O10P2, charge -3, SMILES NC1=NC=NC2=C1N=CN2[C@@H]1O[C@H](COP(=O)([O-])OP(=O)([O-])[O-])[C@@H](O)[C@H]1O
- dCDP (MNXM411; chebi:58593), C9H12N3O10P2, charge -3, SMILES NC1=NC(=O)N([C@H]2C[C@H](O)[C@@H](COP(=O)([O-])OP(=O)([O-])[O-])O2)C=C1

The same reaction in each source database:
- BiGG DNDPt30m (DCDP transport via ADP antiport): ADP C10H12N5O10P2 [cytosol] + DCDP C9H12N3O10P2 [mitochondrion] = DCDP C9H12N3O10P2 [cytosol] + ADP C10H12N5O10P2 [mitochondrion]
- VMH DNDPt30m: ADP [mitochondrion] + dCDP [cytosol] => ADP [cytosol] + dCDP [mitochondrion]
